SMARCA1: innate immunity interactions
Curated in InnateDB. Organism: Homo sapiens.

EED physically associates with SMARCA1 (physical association). anti bait coimmunoprecipitation, epithelial cell, prostate gland, PMID 24457600